MNXR114601: reaction in the MetaNetX namespace

Reaction: Antibiotic JI-20Ba = gentamycin C2a
Not balanced or not checked.
Compounds:
- Antibiotic JI-20Ba (MNXM163749; keggC:C21269), C20H41N5O9, charge 0, SMILES CN[C@@H]1[C@@H](O)[C@@H](O[C@@H]2[C@@H](O)[C@H](O[C@H]3O[C@H]([C@H](C)N)[C@@H](O)[C@H](O)[C@H]3N)[C@@H](N)C[C@H]2N)OC[C@]1(C)O
- gentamycin C2a (MNXM98396; chebi:231950), C20H46N5O7, charge 5, SMILES C[NH2+][C@@H]1[C@@H](O)[C@@H](O[C@@H]2[C@@H](O)[C@H](O[C@H]3O[C@H]([C@H](C)[NH3+])CC[C@H]3[NH3+])[C@@H]([NH3+])C[C@H]2[NH3+])OC[C@]1(C)O

The same reaction in each source database:
- KEGG R11303: Antibiotic JI-20Ba <=> Gentamicin C2a
